Pathway figure: Mechanisms of trinucleotide repeat instability during human development
Paper: Mechanisms of trinucleotide repeat instability during human development. Cynthia T. McMurray. Nat Rev Genet. ;11(11):786-799. PMC3175376, F6
Text mining of the figure suggests these Homo sapiens genes: MRC1, MSH2, MSH3

Caption: Normally, mismatch repair (MMR) machinery removes small loops in DNA (red) during replication without mutation (top panels, ‘no mutation’). However, failure to remove the loops (‘inhibition of repair’) can result in expansion. In dividing cells, the uncorrected loop (shown here as a hairpin with an A mismatch (red circle)) is copied into DNA during the next round of replication. Therefore the trinucleotide repeat (TNR) sequence increases by the size of the DNA (red ‘ladder’). In non-dividing cells, loop incorporation is not coordinated with the replication fork. The mechanism of de novo loop removal is unknown. However, two models for loop incorporation have been proposed, both of which involve a single-strand break (nicking) on the strand opposite the hairpin (grey arrow). In the canonical MMR model (centre panels), the hairpin recruits catalytically active MutS homologue 2 (MSH2)–MSH3. The MMR machinery then introduces a nick on the opposite strand from the hairpin and a polymerase (purple oval) incorporates the loop after gap-filling synthesis. In an alternative model (right panels) MSH2–MSH3 binds to the mispaired bases in the stem of the hairpin. The interaction with the hairpin alters the function of MSH2–MSH3 such that it does not successfully carry out canonical MMR. Instead, it acts as adaptor to recruit non-MMR machinery to complete loop incorporation through a crosstalk pathway.
